Methanogenesis from CO(2) in Methanobrevibacter smithii (strain ATCC 35061 / DSM 861 / OCM 144 / PS)

Class: One-carbon metabolism

Sub-pathway: 5,10-methenyl-5,6,7,8-tetrahydromethanopterin from CO(2)
Step 3 of 3: Methenyltetrahydromethanopterin cyclohydrolase, gene mch (Msm_1723), UniProt A5UP00, EC 3.5.4.27
  5,10-methenyl-5,6,7,8-tetrahydromethanopterin + H2O = N(5)-formyl-5,6,7,8-tetrahydromethanopterin + H(+) [RHEA:19053]
  Location: Cytoplasm
  Evidence for the pathway: by sequence model

Sub-pathway: 5,10-methylene-5,6,7,8-tetrahydromethanopterin from 5,10-methenyl-5,6,7,8-tetrahydromethanopterin (coenzyme F420 route)
Step 1 of 1: F420-dependent methylenetetrahydromethanopterin dehydrogenase, gene mtd (Msm_1204), UniProt A5UMI1, EC 1.5.98.1
  5,10-methylenetetrahydromethanopterin + oxidized coenzyme F420-(gamma-L-Glu)(n) + 2 H(+) = 5,10-methenyl-5,6,7,8-tetrahydromethanopterin + reduced coenzyme F420-(gamma-L-Glu)(n) [RHEA:16721]
  Evidence for the pathway: by sequence model
